EREG: pathway-derived functional interactions
Reactome functional interaction network. Organism: Homo sapiens.

EREG acts on [catalysis, inhibition, same complex, shared input] ERBB2.
EREG acts on [catalysis, same complex, shared input] RPS27A, SPRY1, SPRY2, UBA52, UBB, UBC.
EREG acts on [catalysis] CSK, HRAS, KRAS, NRAS, PAG1, PXN.
EREG acts on and is acted on by [activation, catalysis, same complex, shared input] EGFR.
EREG acts on and is acted on by [catalysis] SRC.
EREG is acted on by [activation] AAMP, FAM83B, IL1RAP, IL1RL1, IL33, IRAK1, IRAK4, MYD88, TRAF6.
EREG is acted on by [catalysis] ADAM17, PTPN3.
EREG is acted on by [expression control] EP300.
EREG is functionally linked, without direction, to [catalysis, inhibition] PTPN12.
EREG is functionally linked, without direction, to [same complex, shared input] AAK1, ACTR2, ACTR3, AMPH, AP2A1, AP2A2, AP2B1, AP2M1, AP2S1, ARHGEF7, ARPC1A, ARPC2, ARPC3, ARPC4, ARPC5, BIN1, CBL, CDC42, CLTA, CLTB, CLTC, CLTCL1, CTTN, DIAPH1, DNAJC6, DNM2, EGF, EPN1, EPN2, EPS15, EPS15L1, ERBB3, ERBB4, FCHO1, FCHO2, FNBP1, FNBP1L, GAB1, GAK, GAPVD1, GRB2, HGS, HIP1, HIP1R, HSPA8, ITSN1, MATK, MEMO1, NECAP1, NRG1, NRG2, OCRL, PACSIN2, PIK3C2A, PIK3CA, PIK3R1, PLCG1, PTK2, PTK6, PTPN11, RAB5A, REPS1, RHOA, SGIP1, SH3GL2, SH3KBP1, SHC1, SNX9, SOS1, STAM, STAM2, SYNJ1, SYNJ2, TRIP10, WASL.
EREG is functionally linked, without direction, to [same complex] REPS2.
EREG is functionally linked, without direction, to [same reaction] ELK1, SRF.
EREG is functionally linked, without direction, to [shared input] BTC, HBEGF, NRG4.
EREG is inhibited by (-) [inhibition, shared input] CDC37, ERBIN, HSP90AA1.
EREG is inhibited by (-) [inhibition] LRIG1, PTPRK.